Pathway: Fatty acid elongation - Homo sapiens (human)
KEGG pathway hsa00062
Organism: Homo sapiens (human) (Eukaryotes > Animals > Mammals > Primates)
Class: Metabolism > Lipid metabolism

Fatty acid elongation in mitochondria (module M00085, complete in this genome):
1) Acyl-CoA + Acetyl-CoA => 3-Oxoacyl-CoA. Acyl-CoA + Acetyl-CoA <=> CoA + 3-Oxoacyl-CoA (R00391, EC 2.3.1.16). Catalysed by acetyl-CoA acyltransferase 2: ACAA2 (10449); acetyl-CoA acyltransferase: HADHB (3032).
2) 3-Oxoacyl-CoA <=> (3S)-3-Hydroxyacyl-CoA. (3S)-3-Hydroxyacyl-CoA + NAD+ <=> 3-Oxoacyl-CoA + NADH + H+ (R01778, EC 1.1.1.211, 1.1.1.35). Catalysed by 3-hydroxyacyl-CoA dehydrogenase: HADH (3033); enoyl-CoA hydratase / long-chain 3-hydroxyacyl-CoA dehydrogenase: HADHA (3030).
3) (3S)-3-Hydroxyacyl-CoA <=> trans-2,3-Dehydroacyl-CoA. (3S)-3-Hydroxyacyl-CoA <=> trans-2,3-Dehydroacyl-CoA + H2O (R02685, EC 4.2.1.17). Catalysed by enoyl-CoA hydratase: ECHS1 (1892); enoyl-CoA hydratase / long-chain 3-hydroxyacyl-CoA dehydrogenase: HADHA.
4) trans-2,3-Dehydroacyl-CoA => Acyl-CoA. Acyl-CoA + NADP+ <=> trans-2,3-Dehydroacyl-CoA + NADPH + H+ (R07162, EC 1.3.1.38). Catalysed by mitochondrial enoyl-[acyl-carrier protein] reductase / trans-2-enoyl-CoA reductase: MECR (51102).
5) From the substrate of step 1: Butanoyl-CoA + Acetyl-CoA => 3-Oxohexanoyl-CoA. Acetyl-CoA + Butanoyl-CoA <=> CoA + 3-Oxohexanoyl-CoA (R01177, EC 2.3.1.16). Catalysed by acetyl-CoA acyltransferase 2: ACAA2; acetyl-CoA acyltransferase: HADHB.
6) 3-Oxohexanoyl-CoA <=> (S)-Hydroxyhexanoyl-CoA. (S)-Hydroxyhexanoyl-CoA + NAD+ <=> 3-Oxohexanoyl-CoA + NADH + H+ (R04748, EC 1.1.1.211, 1.1.1.35). Catalysed by 3-hydroxyacyl-CoA dehydrogenase: HADH; enoyl-CoA hydratase / long-chain 3-hydroxyacyl-CoA dehydrogenase: HADHA.
7) (S)-Hydroxyhexanoyl-CoA <=> trans-Hex-2-enoyl-CoA. (S)-Hydroxyhexanoyl-CoA <=> trans-Hex-2-enoyl-CoA + H2O (R04749, EC 4.2.1.17). Catalysed by enoyl-CoA hydratase: ECHS1; enoyl-CoA hydratase / long-chain 3-hydroxyacyl-CoA dehydrogenase: HADHA.
8) trans-Hex-2-enoyl-CoA => Hexanoyl-CoA. trans-Hex-2-enoyl-CoA + NADPH + H+ <=> Hexanoyl-CoA + NADP+ (R06985, EC 1.3.1.38). Catalysed by mitochondrial enoyl-[acyl-carrier protein] reductase / trans-2-enoyl-CoA reductase: MECR.
9) Hexanoyl-CoA + Acetyl-CoA => 3-Oxooctanoyl-CoA. Hexanoyl-CoA + Acetyl-CoA <=> CoA + 3-Oxooctanoyl-CoA (R04747, EC 2.3.1.16). Catalysed by acetyl-CoA acyltransferase 2: ACAA2; acetyl-CoA acyltransferase: HADHB.
10) 3-Oxooctanoyl-CoA <=> (S)-3-Hydroxyoctanoyl-CoA. (S)-3-Hydroxyoctanoyl-CoA + NAD+ <=> 3-Oxooctanoyl-CoA + NADH + H+ (R04745, EC 1.1.1.211, 1.1.1.35). Catalysed by 3-hydroxyacyl-CoA dehydrogenase: HADH; enoyl-CoA hydratase / long-chain 3-hydroxyacyl-CoA dehydrogenase: HADHA.
11) (S)-3-Hydroxyoctanoyl-CoA <=> trans-Oct-2-enoyl-CoA. (S)-3-Hydroxyoctanoyl-CoA <=> trans-Oct-2-enoyl-CoA + H2O (R04746, EC 4.2.1.17). Catalysed by enoyl-CoA hydratase: ECHS1; enoyl-CoA hydratase / long-chain 3-hydroxyacyl-CoA dehydrogenase: HADHA.
12) trans-Oct-2-enoyl-CoA => Octanoyl-CoA. Octanoyl-CoA + NADP+ <=> trans-Oct-2-enoyl-CoA + NADPH + H+ (R03776, EC 1.3.1.38). Catalysed by mitochondrial enoyl-[acyl-carrier protein] reductase / trans-2-enoyl-CoA reductase: MECR.
13) Octanoyl-CoA + Acetyl-CoA => 3-Oxodecanoyl-CoA. Octanoyl-CoA + Acetyl-CoA <=> CoA + 3-Oxodecanoyl-CoA (R03778, EC 2.3.1.16). Catalysed by acetyl-CoA acyltransferase 2: ACAA2; acetyl-CoA acyltransferase: HADHB.
14) 3-Oxodecanoyl-CoA <=> (S)-Hydroxydecanoyl-CoA. (S)-Hydroxydecanoyl-CoA + NAD+ <=> 3-Oxodecanoyl-CoA + NADH + H+ (R04743, EC 1.1.1.211, 1.1.1.35). Catalysed by 3-hydroxyacyl-CoA dehydrogenase: HADH; enoyl-CoA hydratase / long-chain 3-hydroxyacyl-CoA dehydrogenase: HADHA.
15) (S)-Hydroxydecanoyl-CoA <=> trans-Dec-2-enoyl-CoA. (S)-Hydroxydecanoyl-CoA <=> trans-Dec-2-enoyl-CoA + H2O (R04744, EC 4.2.1.17). Catalysed by enoyl-CoA hydratase: ECHS1; enoyl-CoA hydratase / long-chain 3-hydroxyacyl-CoA dehydrogenase: HADHA.
16) trans-Dec-2-enoyl-CoA => Decanoyl-CoA. Decanoyl-CoA + NADP+ <=> trans-Dec-2-enoyl-CoA + NADPH + H+ (R04753, EC 1.3.1.38). Catalysed by mitochondrial enoyl-[acyl-carrier protein] reductase / trans-2-enoyl-CoA reductase: MECR.
17) Decanoyl-CoA + Acetyl-CoA => 3-Oxododecanoyl-CoA. Decanoyl-CoA + Acetyl-CoA <=> CoA + 3-Oxododecanoyl-CoA (R04742, EC 2.3.1.16). Catalysed by acetyl-CoA acyltransferase 2: ACAA2; acetyl-CoA acyltransferase: HADHB.
18) 3-Oxododecanoyl-CoA <=> (S)-3-Hydroxydodecanoyl-CoA. (S)-3-Hydroxydodecanoyl-CoA + NAD+ <=> 3-Oxododecanoyl-CoA + NADH + H+ (R04741, EC 1.1.1.211, 1.1.1.35). Catalysed by 3-hydroxyacyl-CoA dehydrogenase: HADH; enoyl-CoA hydratase / long-chain 3-hydroxyacyl-CoA dehydrogenase: HADHA.
19) (S)-3-Hydroxydodecanoyl-CoA <=> 2-trans-Dodecenoyl-CoA. (S)-3-Hydroxydodecanoyl-CoA <=> 2-trans-Dodecenoyl-CoA + H2O (R04170, EC 4.2.1.17). Catalysed by enoyl-CoA hydratase: ECHS1; enoyl-CoA hydratase / long-chain 3-hydroxyacyl-CoA dehydrogenase: HADHA.
20) 2-trans-Dodecenoyl-CoA => Lauroyl-CoA. Lauroyl-CoA + NADP+ <=> 2-trans-Dodecenoyl-CoA + NADPH + H+ (R03856, EC 1.3.1.38). Catalysed by mitochondrial enoyl-[acyl-carrier protein] reductase / trans-2-enoyl-CoA reductase: MECR.
21) Lauroyl-CoA + Acetyl-CoA => 3-Oxotetradecanoyl-CoA. Lauroyl-CoA + Acetyl-CoA <=> CoA + 3-Oxotetradecanoyl-CoA (R03858, EC 2.3.1.16). Catalysed by acetyl-CoA acyltransferase 2: ACAA2; acetyl-CoA acyltransferase: HADHB.
22) 3-Oxotetradecanoyl-CoA <=> (S)-3-Hydroxytetradecanoyl-CoA. (S)-3-Hydroxytetradecanoyl-CoA + NAD+ <=> 3-Oxotetradecanoyl-CoA + NADH (R04739, EC 1.1.1.211, 1.1.1.35). Catalysed by 3-hydroxyacyl-CoA dehydrogenase: HADH; enoyl-CoA hydratase / long-chain 3-hydroxyacyl-CoA dehydrogenase: HADHA.
23) (S)-3-Hydroxytetradecanoyl-CoA <=> trans-Tetradec-2-enoyl-CoA. (S)-3-Hydroxytetradecanoyl-CoA <=> trans-Tetradec-2-enoyl-CoA + H2O (R04740, EC 4.2.1.17). Catalysed by enoyl-CoA hydratase: ECHS1; enoyl-CoA hydratase / long-chain 3-hydroxyacyl-CoA dehydrogenase: HADHA.
24) trans-Tetradec-2-enoyl-CoA => Tetradecanoyl-CoA. Tetradecanoyl-CoA + NADP+ <=> trans-Tetradec-2-enoyl-CoA + NADPH + H+ (R03989, EC 1.3.1.38). Catalysed by mitochondrial enoyl-[acyl-carrier protein] reductase / trans-2-enoyl-CoA reductase: MECR.
25) Tetradecanoyl-CoA + Acetyl-CoA => 3-Oxopalmitoyl-CoA. Tetradecanoyl-CoA + Acetyl-CoA <=> CoA + 3-Oxopalmitoyl-CoA (R03991, EC 2.3.1.16). Catalysed by acetyl-CoA acyltransferase 2: ACAA2; acetyl-CoA acyltransferase: HADHB.
26) 3-Oxopalmitoyl-CoA <=> (S)-3-Hydroxyhexadecanoyl-CoA. (S)-3-Hydroxyhexadecanoyl-CoA + NAD+ <=> 3-Oxopalmitoyl-CoA + NADH + H+ (R04737, EC 1.1.1.211, 1.1.1.35). Catalysed by 3-hydroxyacyl-CoA dehydrogenase: HADH; enoyl-CoA hydratase / long-chain 3-hydroxyacyl-CoA dehydrogenase: HADHA.
27) (S)-3-Hydroxyhexadecanoyl-CoA <=> trans-Hexadec-2-enoyl-CoA. (S)-3-Hydroxyhexadecanoyl-CoA <=> trans-Hexadec-2-enoyl-CoA + H2O (R04738, EC 4.2.1.17). Catalysed by enoyl-CoA hydratase: ECHS1; enoyl-CoA hydratase / long-chain 3-hydroxyacyl-CoA dehydrogenase: HADHA.
28) trans-Hexadec-2-enoyl-CoA => Palmitoyl-CoA. Palmitoyl-CoA + NADP+ <=> trans-Hexadec-2-enoyl-CoA + NADPH + H+ (R01278, EC 1.3.1.38). Catalysed by mitochondrial enoyl-[acyl-carrier protein] reductase / trans-2-enoyl-CoA reductase: MECR.

Further reactions:
* Palmitoyl-CoA => Hexadecanoic acid. Palmitoyl-CoA + H2O <=> CoA + Hexadecanoic acid (R01274, EC 3.1.2.2, 3.1.2.22). Catalysed by acyl-coenzyme A thioesterase 1/2/4: ACOT2 (10965), ACOT7 (11332), ACOT4 (122970), ACOT1 (641371); palmitoyl-protein thioesterase: PPT1 (5538), PPT2 (9374).
* Malonyl-CoA + Very-long-chain acyl-CoA => Very-long-chain 3-oxoacyl-CoA. Very-long-chain acyl-CoA + Malonyl-CoA <=> Very-long-chain 3-oxoacyl-CoA + CO2 + CoA (R10825, EC 2.3.1.199). Catalysed by elongation of very long chain fatty acids protein 6: ELOVL6 (79071); elongation of very long chain fatty acids protein 2: ELOVL2 (54898); elongation of very long chain fatty acids protein 5: ELOVL5 (60481); elongation of very long chain fatty acids protein 1: ELOVL1 (64834); elongation of very long chain fatty acids protein 3: ELOVL3 (83401); elongation of very long chain fatty acids protein 4: ELOVL4 (6785); elongation of very long chain fatty acids protein 7: ELOVL7 (79993).
* Very-long-chain 3-oxoacyl-CoA => Very-long-chain (3R)-3-hydroxyacyl-CoA. Very-long-chain (3R)-3-hydroxyacyl-CoA + NADP+ <=> Very-long-chain 3-oxoacyl-CoA + NADPH + H+ (R10826, EC 1.1.1.330). Catalysed by 17beta-estradiol 17-dehydrogenase / very-long-chain 3-oxoacyl-CoA reductase: HSD17B12 (51144).
* Very-long-chain (3R)-3-hydroxyacyl-CoA => Very-long-chain trans-2,3-dehydroacyl-CoA. Very-long-chain (3R)-3-hydroxyacyl-CoA <=> Very-long-chain trans-2,3-dehydroacyl-CoA + H2O (R10827, EC 4.2.1.134). Catalysed by very-long-chain (3R)-3-hydroxyacyl-CoA dehydratase: HACD2 (201562), HACD4 (401494), HACD3 (51495), HACD1 (9200).
* Very-long-chain trans-2,3-dehydroacyl-CoA => Long-chain acyl-CoA. Very-long-chain acyl-CoA + NADP+ <=> Very-long-chain trans-2,3-dehydroacyl-CoA + NADPH + H+ (R10828, EC 1.3.1.93). Catalysed by very-long-chain enoyl-CoA reductase: TECR (9524).
* Long-chain acyl-CoA => Long-chain fatty acid. Long-chain acyl-CoA + H2O <=> Long-chain fatty acid + CoA (R09450, EC 3.1.2.2). Catalysed by acyl-coenzyme A thioesterase 1/2/4: ACOT2, ACOT7, ACOT4, ACOT1; acyl-coenzyme A thioesterase THEM4: THEM4 (117145); acyl-coenzyme A thioesterase THEM5: THEM5 (284486); acyl-coenzyme A thioesterase MBLAC2: MBLAC2 (153364).

Compounds on the reference map, across all species:
Acetyl-CoA; Acyl-CoA; Malonyl-CoA; Butanoyl-CoA; Palmitoyl-CoA; Fatty acid; Hexadecanoic acid; 3-Oxoacyl-CoA; 2,3-Dehydroacyl-CoA; Long-chain fatty acid; (3S)-3-Hydroxyacyl-CoA; trans-2,3-Dehydroacyl-CoA; Lauroyl-CoA; Octanoyl-CoA; Tetradecanoyl-CoA; Long-chain acyl-CoA; 2-trans-Dodecenoyl-CoA; (S)-3-Hydroxyhexadecanoyl-CoA; 3-Oxopalmitoyl-CoA; (S)-3-Hydroxytetradecanoyl-CoA; 3-Oxotetradecanoyl-CoA; (S)-3-Hydroxydodecanoyl-CoA; 3-Oxododecanoyl-CoA; (S)-Hydroxydecanoyl-CoA; 3-Oxodecanoyl-CoA; (S)-3-Hydroxyoctanoyl-CoA; 3-Oxooctanoyl-CoA; (S)-Hydroxyhexanoyl-CoA; 3-Oxohexanoyl-CoA; Hexanoyl-CoA; trans-Hex-2-enoyl-CoA; trans-Hexadec-2-enoyl-CoA; trans-Tetradec-2-enoyl-CoA; Decanoyl-CoA; trans-Dec-2-enoyl-CoA; trans-Oct-2-enoyl-CoA; Very-long-chain acyl-CoA; Very-long-chain 3-oxoacyl-CoA; Very-long-chain (3R)-3-hydroxyacyl-CoA; Very-long-chain trans-2,3-dehydroacyl-CoA

Modules complete in this genome:
* Fatty acid elongation in endoplasmic reticulum (M00415)
* Fatty acid elongation in mitochondria (M00085)

Related pathways:
* Fatty acid degradation

References:
* Seubert W et al. On the mechanism of malonyl-CoA-independent fatty acid synthesis. I. The mechanism of elongation of long-chain fatty acids by acetyl-CoA. Biochim Biophys Acta 164:498-517 (1968) PMID:4387390
* El-Fakhri M and Middleton B. The existence of an inner-membrane-bound, long acyl-chain-specific 3-hydroxyacyl-CoA dehydrogenase in mammalian mitochondria. Biochim Biophys Acta 713:270-9 (1982) PMID:7150615
* Cassagne C et al. Biosynthesis of very long chain fatty acids in higher plants. Prog Lipid Res 33:55-69 (1994) PMID:8190743
* Jakobsson A et al. Fatty acid elongases in mammals: their regulation and roles in metabolism. Prog Lipid Res 45:237-49 (2006) doi:10.1016/j.plipres.2006.01.004
* Blacklock BJ and Jaworski JG. Substrate specificity of Arabidopsis 3-ketoacyl-CoA synthases. Biochem Biophys Res Commun 346:583-90 (2006) doi:10.1016/j.bbrc.2006.05.162
* Shepherd T and Wynne Griffiths D. The effects of stress on plant cuticular waxes. New Phytol 171:469-99 (2006) doi:10.1111/j.1469-8137.2006.01826.x
* Riezman H. The long and short of fatty acid synthesis. Cell 130:587-8 (2007) doi:10.1016/j.cell.2007.08.008
* Raffaele S et al. Very long chain fatty acid and lipid signaling in the response of plants to pathogens. Plant Signal Behav 4:94-9 (2009) doi:10.4161/psb.4.2.7580
